Organism: Mus musculus
Source: CORUM
Cell line: CHO cells
Purification: two hybrid
Reference: PMID 16326862

Subunits (3):
- Ctbp1 (C-terminal binding protein 1): C-terminal-binding protein 1
- Glis2 (GLIS family zinc finger 2): Zinc finger protein GLIS2
- Hdac3 (histone deacetylase 3): Histone deacetylase 3

Complex: Ctbp1-Glis2-Hdac3 complex
Synonyms: Glis2 transcription silencing complex
Functions: nucleus; transcriptional repressor complex
